Organism: Bos taurus
Type: enzyme
EC: 2.3.1.-, 2.3.1.57
General function: Transcription
Specific function: Enzyme which catalyzes the acetylation of polyamines. Substrate specificity: norspermidine > spermidine = spermine >> N(1)acetylspermine = putrescine (By similarity).

## Associated metabolites
Acetyl-CoA

## Pathways
Amine and polyamine degradation; N-acetylputrescine from putrescine: step 1/1; Putrescine degradation

Protein: Diamine acetyltransferase 2 (gene SAT2, UniProt Q7PCJ8, BMDBP00370)